UROD (Homo sapiens): relations recorded in Recon X
Pathway Commons derived these pairs by rule from the database's reactions. Any PMIDs belong to those reactions, and may not test the pair.

UROD catalyses a step that follows the step catalysed by ABCD1 [PMID 4424886, 4441366, 5099217, 8329439, 10585886, 14598172]; AKR1C4 [PMID 1119805, 2383427, 4424886, 4441366, 5099217, 8329439 and 2 more]; BBOX1 [PMID 4424886, 4441366, 5099217, 8329439, 9753662, 10585886 and 1 more]; ENTPD1 [PMID 4424886, 4441366, 5099217, 8329439, 10585886, 12763039 and 3 more]; ENTPD3 [PMID 4424886, 4441366, 5099217, 8329439, 10585886, 12763039 and 3 more]; ENTPD8 [PMID 4424886, 4441366, 5099217, 8329439, 10585886, 12763039 and 3 more]; FASN [PMID 4424886, 4441366, 5099217, 8329439, 10585886, 14598172 and 2 more]; FDFT1 [PMID 656447, 3190233, 4424886, 4441366, 5099217, 7616245 and 4 more]; LDHA [PMID 4066712, 4424886, 4441366, 5099217, 7814412, 8329439 and 2 more]; LDHAL6B [PMID 4066712, 4424886, 4441366, 5099217, 7814412, 8329439 and 2 more]; LDHB [PMID 4066712, 4424886, 4441366, 5099217, 7814412, 8329439 and 2 more]; OXCT1 [PMID 4424886, 4441366, 5099217, 8329439, 10585886, 10964512 and 2 more]; OXCT2 [PMID 4424886, 4441366, 5099217, 8329439, 10585886, 10964512 and 2 more]; PLOD1 [PMID 4424886, 4441366, 5099217, 8329439, 10585886, 14598172]; PLOD3 [PMID 4424886, 4441366, 5099217, 8329439, 10585886, 14598172]; SDHA [PMID 4424886, 4441366, 5099217, 6945861, 8329439, 10585886 and 1 more]; SDHB [PMID 4424886, 4441366, 5099217, 6945861, 8329439, 10585886 and 1 more]; SDHC [PMID 4424886, 4441366, 5099217, 6945861, 8329439, 10585886 and 1 more]; SDHD [PMID 4424886, 4441366, 5099217, 6945861, 8329439, 10585886 and 1 more]; SLC13A2 [PMID 4424886, 4441366, 5099217, 8329439, 8946005, 8967342 and 2 more]; SLC13A4 [PMID 4424886, 4441366, 5099217, 8329439, 10535998, 10585886 and 2 more]; SLC25A10 [PMID 4424886, 4441366, 5099217, 8329439, 10585886, 14598172]; SLC26A1 [PMID 4424886, 4441366, 5099217, 8329439, 10585886, 12759755 and 1 more]; SLC26A11 [PMID 4424886, 4441366, 5099217, 8329439, 10585886, 12759755 and 1 more]; SLC26A2 [PMID 4424886, 4441366, 5099217, 8329439, 10585886, 12759755 and 1 more].
UROD catalyses a step that follows the step catalysed by SLC26A3 [PMID 4424886, 4441366, 5099217, 8329439, 10585886, 12759755 and 1 more]; SLC26A7 [PMID 4424886, 4441366, 5099217, 8329439, 10585886, 12759755 and 1 more]; SLC26A9 [PMID 4424886, 4441366, 5099217, 8329439, 10585886, 12759755 and 1 more]; STS [PMID 1606923, 2668275, 2969800, 4424886, 4441366, 5099217 and 6 more]; SUCLA2 [PMID 4424886, 4441366, 5099217, 8329439, 9765291, 10585886 and 1 more]; SUCLG1 [PMID 4424886, 4441366, 5099217, 8329439, 9765291, 10585886 and 1 more]; SUCLG2 [PMID 4424886, 4441366, 5099217, 8329439, 9765291, 10585886 and 1 more]; SUOX [PMID 4424886, 4441366, 5099217, 8329439, 10585886, 14598172 and 1 more]; TMLHE [PMID 627563, 4424886, 4441366, 5099217, 8329439, 10585886 and 3 more]; UROS [PMID 3015909, 3174619, 3805019, 6822570, 7592565, 8644733 and 3 more].
UROD catalyses a step that precedes the step catalysed by ABCD1 [PMID 4424886, 4441366, 5099217, 8329439, 10585886, 14598172]; CPOX [PMID 3015909, 8159699, 8407975, 14633982]; FASN [PMID 4424886, 4441366, 5099217, 8329439, 10585886, 14598172 and 2 more]; FDFT1 [PMID 656447, 3190233, 4424886, 4441366, 5099217, 7616245 and 4 more]; LDHA [PMID 4066712, 4424886, 4441366, 5099217, 7814412, 8329439 and 2 more]; LDHAL6B [PMID 4066712, 4424886, 4441366, 5099217, 7814412, 8329439 and 2 more]; LDHB [PMID 4066712, 4424886, 4441366, 5099217, 7814412, 8329439 and 2 more]; OXCT1 [PMID 4424886, 4441366, 5099217, 8329439, 10585886, 10964512 and 2 more]; OXCT2 [PMID 4424886, 4441366, 5099217, 8329439, 10585886, 10964512 and 2 more]; PAPSS1 [PMID 4424886, 4441366, 5099217, 8329439, 10585886, 11931637 and 2 more]; PAPSS2 [PMID 4424886, 4441366, 5099217, 8329439, 10585886, 11931637 and 2 more]; SDHA [PMID 4424886, 4441366, 5099217, 6945861, 8329439, 10585886 and 1 more]; SDHB [PMID 4424886, 4441366, 5099217, 6945861, 8329439, 10585886 and 1 more]; SDHC [PMID 4424886, 4441366, 5099217, 6945861, 8329439, 10585886 and 1 more]; SDHD [PMID 4424886, 4441366, 5099217, 6945861, 8329439, 10585886 and 1 more]; SLC13A2 [PMID 4424886, 4441366, 5099217, 8329439, 8946005, 8967342 and 2 more]; SLC13A4 [PMID 4424886, 4441366, 5099217, 8329439, 10535998, 10585886 and 2 more]; SLC25A10 [PMID 4424886, 4441366, 5099217, 8329439, 10585886, 14598172]; STS [PMID 1606923, 2969800, 4424886, 4441366, 5099217, 8329439 and 4 more]; SUCLA2 [PMID 4424886, 4441366, 5099217, 8329439, 9765291, 10585886 and 1 more]; SUCLG1 [PMID 4424886, 4441366, 5099217, 8329439, 9765291, 10585886 and 1 more]; SUCLG2 [PMID 4424886, 4441366, 5099217, 8329439, 9765291, 10585886 and 1 more].
UROD controls consumption of uroporphyrinogen III(8-) [PMID 3015909, 6822570, 8644733, 9564029, 14633982].
UROD controls production of coproporphyrinogen III(4-) [PMID 3015909, 6822570, 8644733, 9564029, 14633982].
UROD controls transport of the chemical succinate(2-) [PMID 4424886, 4441366, 5099217, 8329439, 10585886, 14598172]; sulfate [PMID 4424886, 4441366, 5099217, 8329439, 10585886, 14598172].